MNXR158401: Arachidonate 5-Lipoxygenase

Reaction: 12-hydroxyeicosatetraenoate (MNXM1368130) + O2 (MNXM735438) = leukotriene B4 (MNXM1368516) + H2O (WATER)
Not balanced or not checked.
Compounds:
- 12-hydroxyeicosatetraenoate (MNXM1368130; biggM:CE0347), C20H31O3, charge -1, SMILES CCCCC/C=C\CC(O)/C=C\C=C/C/C=C/CCCC(=O)[O-]
- O2 (MNXM735438; chebi:15379), O2, charge 0, SMILES O=O
- leukotriene B4 (MNXM1368516; chebi:57461), C20H31O4, charge -1, SMILES CCCCC/C=C\C[C@@H](O)/C=C/C=C/C=C\[C@@H](O)CCCC(=O)[O-]
- H2O (WATER; mnx:WATER), H2O, charge 0, SMILES [H]O[H]

The same reaction in each source database:
- BiGG HMR_1077 (Arachidonate 5-Lipoxygenase): H2O H2O + Leukotriene B4(1-) = 2 H+ + O2 O2 + 12-hydroxyeicosatetraenoate
- VMH HMR_1077: O2 + 2 h + 12-hydroxyeicosatetraenoate => Water + leukotriene B4(1-)
